TFAP2A (Homo sapiens): relations recorded in Comparative Toxicogenomics Database
Gene-to-gene relations here were derived automatically, often by joining two papers through a shared chemical. They need not mean that one gene acts on the other.

TFAP2A controls expression of BRS3 [PMID 17355223]; HDAC6 [PMID 22552774].
TFAP2A has its expression controlled by BMP4 [PMID 19060333, 26839343, 26934293, 28886367, 34480604]; CEBPA [PMID 32623605]; EGF [PMID 34480604]; FGF1 [PMID 34480604]; FGF2 [PMID 34480604]; FGF9 [PMID 34480604]; HGF [PMID 34480604]; INHBA [PMID 34480604]; NOG [PMID 27188386]; WNT3A [PMID 19060333, 26839343, 26934293, 28886367, 34480604].
TFAP2A has its state changed by ALDH1A1 [PMID 17229153, 17318229, 27793605]; ALDH1A2 [PMID 10862743, 12547725, 16166285, 16368932, 16818722, 16982809 and 5 more]; ALDH1A3 [PMID 16207763, 16836633, 17229153, 17318229, 17473173, 17526768 and 2 more]; CYP26A1 [PMID 17229153, 17318229, 18059332]; CYP26B1 [PMID 17229153, 17318229, 29379198]; HCAR2 [PMID 16386710, 17229153, 17318229]; HCAR3 [PMID 16386710, 17229153, 17318229]; HMOX1 [PMID 17229153, 17318229, 21660147]; LINC-ROR [PMID 36576707]; PPARG [PMID 17229153, 17318229]; PTGDS [PMID 16386710, 17229153, 17318229]; PTGS1 [PMID 16386710, 17229153, 17318229]; RDH10 [PMID 16982809, 17229153, 17318229]; SDR16C5 [PMID 17229153, 17318229, 27793605].
TFAP2A is affected by (-)-demecolcine [PMID 23649840]; 14-Deoxy-11,12-didehydroandrographolide [PMID 22101062]; 15-acetyldeoxynivalenol [PMID 23792671]; 17beta-estradiol [PMID 26865669, 28711546]; 2,2',4,4'-Tetrabromodiphenyl ether [PMID 31326446]; 2,3,7,8-tetrachlorodibenzodioxine [PMID 19901195, 22903824, 23152189]; 3,3',5,5'-tetrabromobisphenol A [PMID 31326446]; 5-aza-2'-deoxycytidine [PMID 16204029]; Arg-Gly-Asp [PMID 37027338]; Butylbenzyl phthalate [PMID 22552774]; CHIR 99021 [PMID 34480604]; L-ascorbic acid [PMID 34480604]; L-ascorbic acid 2-phosphate [PMID 34480604]; N-[2-(4-bromocinnamylamino)ethyl]isoquinoline-5-sulfonamide [PMID 22552774]; Octicizer [PMID 37027338]; Resveratrol [PMID 16488535]; Rosiglitazone [PMID 30382123]; S-(1,2-dichlorovinyl)-L-cysteine [PMID 35811015]; Tetrachlorobisphenol A [PMID 31326446]; Vincristine [PMID 23649840]; XAV939 [PMID 34480604]; afimoxifene [PMID 19901195]; aflatoxin B1 [PMID 27153756]; all-trans-retinoic acid [PMID 14534139, 17138961, 17229153, 17318229, 21934132]; antimycin A [PMID 33512557].
TFAP2A is affected by arotinoid acid [PMID 34480604]; arsenite(3-) [PMID 23974009]; belinostat [PMID 26272509, 27188386]; benzo[a]pyrene [PMID 27901495, 32234424]; benzo[a]pyrene diol epoxide I [PMID 17944540, 19150397, 20018196]; bisphenol A [PMID 31601247]; butan-1-ol [PMID 29432896]; butanal [PMID 26079696]; calcitriol [PMID 26485663]; cidofovir anhydrous [PMID 25596134]; cisplatin [PMID 16204029, 25596134]; clodronic acid [PMID 25596134]; clomiphene [PMID 26865669]; cortisol [PMID 34480604]; coumarin [PMID 35688186]; cycloheximide [PMID 36576707]; cyclosporin A [PMID 25596134]; decabromodiphenyl ether [PMID 31326446]; dibutyl phthalate [PMID 22552774]; diethylstilbestrol [PMID 26865669]; dorsomorphin [PMID 27188386]; doxorubicin [PMID 16204029]; entinostat [PMID 26272509, 27188386]; erlotinib hydrochloride [PMID 21499124, 21951556]; ethanol [PMID 28986285].
TFAP2A is affected by fulvestrant [PMID 26865669, 31601247]; gefitinib [PMID 21499124, 21951556]; genistein [PMID 26865669]; geraniol [PMID 27683099]; glycidyl methacrylate [PMID 36641056]; hexestrol [PMID 26865669]; ifosfamide [PMID 25596134]; kahweol [PMID 30205135]; lipopolysaccharide [PMID 35811015]; mercury dibromide [PMID 26272509, 27188386]; mestranol [PMID 26865669]; methylarsonous acid [PMID 23487506]; methylmercury chloride [PMID 23179753, 26272509, 28001369]; methylparaben [PMID 31745603]; nickel subsulfide [PMID 12760830]; ozone [PMID 17355223]; p-chloromercuribenzoic acid [PMID 26272509, 27188386]; paclitaxel [PMID 16204029]; panobinostat [PMID 26272509, 27188386]; paracetamol [PMID 26690555, 29067470]; paraquat [PMID 35182771]; paroxetine [PMID 28844482]; phenylmercury acetate [PMID 26272509, 27188386]; phorbol 13-acetate 12-myristate [PMID 21499124, 21951556]; picoxystrobin [PMID 33512557].
TFAP2A is affected by raloxifene hydrochloride [PMID 26865669]; rotenone [PMID 33512557]; rottlerin [PMID 21499124]; sertraline [PMID 28844482]; temozolomide [PMID 31758290]; testosterone [PMID 33359661]; trichostatin A [PMID 24935251, 26272509, 27188386]; triclosan [PMID 30510588]; troglitazone [PMID 32822399]; tyrphostin AG 1478 [PMID 22552774]; valproic acid [PMID 17292431, 23179753, 24383497, 24935251, 25979313, 26272509 and 5 more]; vorinostat [PMID 26272509, 27188386].
TFAP2A is in a complex with BRS3; DPYSL2; HDAC6; NPM1; ULBP1.